Reaction: Memantine <-> Memantine (SABIO-RK)

Homo sapiens: enzyme, SLC22A2 (O15244). Source: Human neurons express the polyspecific cation transporter hOCT2, which translocates monoamine neurotransmitters, amantadine, and memantine (PMID 9687576).
  - Memantine => Memantine; tissue neuron